Caption: Glucose metabolism in OPCs/OLs. Glucose is imported into the cell by GLUT transporters (GLUT1 is the most abundant GLUT transporter in OLs). Glucose is transformed into G-6-P by the rate-limiting enzyme hexokinase. G-6-P can enter the pentose phosphate pathway (PPP) or continue down the glycolytic pathway. In OPCs and OLs, there is significant PPP activity when compared to other cell types in the brain. The PPP pathway produces NADPH which is essential for cholesterol synthesis (for lipids) and for enhancing antioxidant activity. Furthermore, PPP generates ribose-5-phosphate (R-5-P) which is the backbone used in nucleotide synthesis and is critical in maintaining the proliferative function of cells like OPCs. R-5-P can be converted to F-6-P and enter back into the glycolytic pathway to generate a net of 2 ATP and 2 NADH molecules as well as pyruvate. Pyruvate is then converted to AcCoA by the PDH complex and enters the TCA cycle. The metabolites formed from the TCA cycle become electron donors of the electron transport chain, driving the hydrogen potential difference across the inner mitochondrial membrane to power ATP synthase and produce ATP. Created with BioRender.com.
Paper: Current Insights Into Oligodendrocyte Metabolism and Its Power to Sculpt the Myelin Landscape. Mohanlall Narine, et al. Front Cell Neurosci. 2022;16:892968. PMC9097137, F1
Pathway figure: Current Insights Into Oligodendrocyte Metabolism and Its Power to Sculpt the Myelin Landscape
